# Clcn2
Organism: Mus musculus
Protein name: Chloride channel protein 2

Ligands in cell-cell communication lists:
1. Arachidonic acid: listed by MEBOCOST; metabolite channel